Selenium Compounds
Mus musculus, Comparative Toxicogenomics Database, MeSH D018036

Selenium Compounds results in decreased activity of protein:
- Xpa (PMID 15265038)
